PHKG2 (phosphorylase kinase, gamma 2 (testis))
Signalling relations curated in SPIKE. Organism: Homo sapiens.

- Member of: PHKG (family)
- Interacts with: UBR7 (IP) [PMID 16713569]